Rab8a: innate immunity interactions
Curated in InnateDB. Organism: Mus musculus.

- Rab8a physically associates with Pik3cg (physical association). pull down, macrophage, ascites, PMID 25022365